MYL1 mutation
KEGG variant 4632v1, Homo sapiens
Type: Loss of function
Gene: MYL1  myosin light chain 1

Variations
mutations; OmimVar: 160780

Networks
Cytoskeleton in muscle cells (nt06539)

Diseases
Congenital myopathy (H01810)

References
Ravenscroft G et al. Bi-allelic mutations in MYL1 cause a severe congenital myopathy. Hum Mol Genet 27:4263-4272 (2018) doi:10.1093/hmg/ddy320
